# Distigmine bromide (JP18/INN)
KEGG drug D01228
Also called: Ubretid (TN)

[Properties]
- Formula: C22H32N4O4. 2Br
- Exact mass: 574.0790
- Mol weight: 576.32

[Efficacy]
- Acetylcholinesterase inhibitor

[Targets]
- ACHE

[Pathways of the targets]
- Glycerophospholipid metabolism (hsa00564)
- Cholinergic synapse (hsa04725)

[Class]
- Neuropsychiatric agent
- DG01595  Cholinesterase inhibitor
- DG01593  Acetylcholinesterase inhibitor
- DG01719  Parasympathomimetic agent
- Ophthalmic agent
- DG03201  Intraocular pressure lowering agent

[Classification]
- Anatomical Therapeutic Chemical (ATC) classification > N NERVOUS SYSTEM > N07 OTHER NERVOUS SYSTEM DRUGS > N07A PARASYMPATHOMIMETICS > N07AA Anticholinesterases > N07AA03 Distigmine
- Therapeutic category of drugs in Japan > 1  Agents affecting nervous system and sensory organs > 12  Agents affecting peripheral nervous system > 123  Autonomic nervous system agents > 1231  Quaternary ammoniums
- Therapeutic category of drugs in Japan > 1  Agents affecting nervous system and sensory organs > 13  Agents affecting sensory organs > 131  Ophthalmic agents > 1312  Miotic agents
- Drug groups > Neuropsychiatric agent > DG01595  Cholinesterase inhibitor > DG01593  Acetylcholinesterase inhibitor > DG00989  Distigmine
- Drug groups > Neuropsychiatric agent > DG01719  Parasympathomimetic agent > DG00989  Distigmine
- Drug groups > Ophthalmic agent > DG03201  Intraocular pressure lowering agent
- Drug classes > Ophthalmic agent > DG03201  Intraocular pressure lowering agent
- Target-based classification of drugs > Enzymes > Hydrolases (EC3) > Carboxylic-ester hydrolases > ACHE
- Drugs listed in the Japanese Pharmacopoeia > Chemicals

[Comment]
- Quaternary ammonium compound
- Therapeutic category: 1231 1312
- ATC code: N07AA03
- Chemical structure group: DG00989
- Product (DG00989): D01228<JP>

[Cross-references]
- CAS: 15876-67-2
- PubChem: 7848291
- LigandBox: D01228
- NIKKAJI: J231.100C
